Possible Homo sapiens genes, matched automatically to the figure's text: MYD88, TRAF6, IL16, IL1B
Possible Mus musculus genes, matched automatically to the figure's text: Myd88, Traf6, Il16

Caption: Schematic diagram of the signaling pathways that are postulated to upregulate the expression of A20 and then inhibit inflammatory mediators in macrophages induced by M protein following GAS infection. Upon induction of macrophages by M protein of GAS, NF-κB is activated through the MyD88 pathway, which induces expression of genes associated with the proinflammatory cytokines IL-1β, IL-6, and TNF-α. A20 expression depends on activation of NF-κB and partly on the interaction of TNF-αand TNFR. In turn, A20 targets TRAF-6 to inhibit inflammatory signal pathways, which leads to a reduction in the production of proinflammatory cytokines.
Paper: M Protein of Group a Streptococcus Plays an Essential Role in Inducing High Expression of A20 in Macrophages Resulting in the Downregulation of Inflammatory Response in Lung Tissue. Cuiqing Ma, et al. Front Cell Infect Microbiol. 2018;8:131. PMC5968387, F8
Pathway figure: Signaling pathways that are postulated to upregulate the expression of A20 and then inhibit inflammatory mediators in macrophages induced by M protein following GAS infection
